Candidate Homo sapiens genes, from OCR of the figure and alias matching: ATM, IGFBP3, PTEN, TSC2, TSC1, RHEB, MDM2
Candidate Mus musculus genes, from OCR of the figure and alias matching: Atm, Igfbp3, Pten, Ses2, Tsc2, Tsc1, Rheb, Mdm2

Caption: Signalling between p53 and the IGF-AKT-mTORC1 pathway. p53 is activated by metabolic stress signals via AMPK, ATM and mTORC1-S6K-MDM2 signalling, and modulates energy metabolism, cell cycle and autophagy. p53 can inhibit mTORC1 signalling via transcriptional activation of PTEN, IGF-BP3, Sestrin1 & Sestrin2 (SES1/2), TSC2 and AMPKβ. Direct interaction of p53 with LKB1 may directly lead to AMPK activation. Dotted lines indicate transcriptional regulation, unbroken lines indicate a direct protein level effect, arrowheads indicate an activating signal, blunt-ended lines indicate an inhibitory signal
Paper: Metabolic regulation by p53. Oliver D. K. Maddocks, et al. J Mol Med. 2011 Mar;89(3):237-245. PMC3043245, F3
Pathway figure: Signalling between p53 and the IGF-AKT-mTORC1 pathway
